Pathway figure: Targeting Acid Ceramidase Inhibits Glioblastoma Cell Migration through Decreased AKT Signaling
Paper: Targeting Acid Ceramidase Inhibits Glioblastoma Cell Migration through Decreased AKT Signaling. Cyntanna C. Hawkins, et al. Cells. 2022 Jun;11(12):1873. PMC9221433, F7
Text mining of the figure suggests these Homo sapiens genes: MTOR, PRKCA, PC, ATG13, ULK1, DGKZ, FKBP1A, RPTOR, MLST8, AKT1S1, EIF4E, DDIT4, EIF4EBP1, HIF1A, INSR, TSC2, TSC1, RHEB, EIF4B, PDPK1, STK11, RICTOR, MAPKAP1, RAC1, RHO

Caption: Carmofur treatment affects transcripts associated with mTOR signaling. Qiagen Ingenuity Pathway Analysis (https://digitalinsights.qiagen.com/IPA) (accessed on 18 February 2022) of RNA-sequencing data suggested decreases in mTOR signaling with potential downstream inhibition of PI3K/AKT signaling and Actin organization as highlighted in the red box.
